Itpkb (MGI:MGI:109235)
GO-CAM causal activity model. Organism: Mus musculus.

Annotated activities:
- Itpkb has inositol-1,4,5-trisphosphate 3-kinase activity [PMID 15064401]
- Itpkb acts causally upstream of or within MAPK cascade [PMID 15064401]
- Itpkb acts causally upstream of or within regulation of protein phosphorylation [PMID 18339802]
- Itpkb acts causally upstream of or within positive thymic T cell selection [PMID 15064401]
- Itpkb acts causally upstream of or within negative regulation of neutrophil apoptotic process [PMID 18339802]
- Itpkb acts causally upstream of or within positive regulation of Ras protein signal transduction [PMID 15064401]
- Itpkb acts causally upstream of or within thymic T cell selection [PMID 14517551]
- Itpkb acts causally upstream of or within positive regulation of alpha-beta T cell differentiation [PMID 15064401]
- Itpkb acts causally upstream of or within T cell differentiation [PMID 14517551]
- Itpkb acts causally upstream of or within common myeloid progenitor cell proliferation [PMID 18339802]
- Itpkb acts causally upstream of or within myeloid cell homeostasis [PMID 18339802]
- Itpkb acts causally upstream of or within negative regulation of myeloid cell differentiation [PMID 18339802]
- Itpkb acts causally upstream of or within cell surface receptor signaling pathway [PMID 15064401]
Other statements:
- Itpkb (located in cytosol) [PMID 15381088]
- Itpkb (located in membrane) [PMID 15381088]
- Itpkb (located in nucleus) [PMID 15381088]